L-cysteine biosynthesis II (tRNA-dependent) (MetaCyc pathway)

3 reactions in ModelSEED biochemistry, ordered through shared intermediates.

1. ATP + phosphoserine + CYS-tRNAs <=> PPi + AMP + H+ + L-SEP-tRNACys
  O-phosphoseryl-tRNA ligase, rxn21077; EC 6.1.1.27
2. H+ + H2S + L-SEP-tRNACys <=> Phosphate + Charged-CYS-tRNAs
  O-phospho-L-seryl-tRNACys:hydrogen sulfide 2-aminopropanoate transferase, rxn21078; EC 2.5.1.73
3. H2O + Charged-CYS-tRNAs <=> L-Cysteine + CYS-tRNAs
  unnamed reaction, rxn42371; EC 3.1.1.29

Classes: L-cysteine Biosynthesis; Aminoacyl-tRNA Charging; Proteinogenic Amino Acid Biosynthesis; Amino Acid Biosynthesis